Unchecked thrombin is bad news for troubled arteries
Unchecked thrombin is bad news for troubled arteries. Eric Camerer. J Clin Invest. 2007 Jun 1;117(6):1486-1489. PMC1878539, F1

Vascular injury may activate the coagulation cascade (only the extrinsic cascade is shown) by allowing plasma factor VII to interact with its extravascular cofactor TF. The TF:VIIa complex activates factor X, and Xa converts prothrombin to thrombin with the help of cofactor factor Va. Thrombin not only triggers thrombosis by cleaving fibrinogen and activating platelets through PARs (PAR4 in mice, PAR1 and PAR4 in humans), but also activates mural cells and leukocytes through PAR1. Partial loss (by haploinsufficiency of TFPI, or HCII in the current study by Aihara et al.; ref. ) or interruption (by APC resistance induced by the presence of factor V Leiden) of natural inhibitor function is associated with enhanced pathologic remodeling in animal models; AT appears to be an exception. Conversely, recombinant anticoagulant therapy (e.g., use of VIIai, TFPI, TM, or hirudin) reduces remodeling, as does loss or inhibition of the thrombin receptor PAR1. This suggests that thrombin contributes to pathologic remodeling and may imply a direct pathway from TF exposure to vascular injury through PAR1 signaling (red) (), although other effectors of thrombin or upstream coagulation factors may also contribute to this process. VIIai, active site-inhibited VIIa.

Text mining of the figure suggests these Homo sapiens genes: TF, TFPI, APC
Text mining of the figure suggests these Mus musculus genes: Tfpi, Apc, tm, Par1
